Organism: Bacillus anthracis

Member: tRNA (guanine-N(7)-)-methyltransferase, gene trmB (BA_4950), UniProt P59716, EC 2.1.1.33
  guanosine(46) in tRNA + S-adenosyl-L-methionine = N(7)-methylguanosine(46) in tRNA + S-adenosyl-L-homocysteine [RHEA:42708]
  Evidence for the pathway: by sequence model

Pathway: N(7)-methylguanine-tRNA biosynthesis (trna modification) in Bacillus anthracis.
